L-valine biosynthesis in Pyrobaculum arsenaticum (strain DSM 13514 / JCM 11321 / PZ6)

Class: Amino-acid biosynthesis

Sub-pathway: L-valine from pyruvate
Step 2 of 4: Ketol-acid reductoisomerase (NADP(+)), gene ilvC (Pars_1722), UniProt A4WLK6, EC 1.1.1.86
  (2R)-2,3-dihydroxy-3-methylbutanoate + NADP(+) = (2S)-2-acetolactate + NADPH + H(+) [RHEA:22068]
  (2R,3R)-2,3-dihydroxy-3-methylpentanoate + NADP(+) = (S)-2-ethyl-2-hydroxy-3-oxobutanoate + NADPH + H(+) [RHEA:13493]
  Cofactors: Mg(2+)
  Evidence for the pathway: by sequence model
Step 3 of 4: Dihydroxy-acid dehydratase, gene ilvD (Pars_2269), UniProt A4WN46, EC 4.2.1.9
  (2R)-2,3-dihydroxy-3-methylbutanoate => 3-methyl-2-oxobutanoate + H2O [RHEA:24809]
  (2R,3R)-2,3-dihydroxy-3-methylpentanoate => (S)-3-methyl-2-oxopentanoate + H2O [RHEA:27694]
  Cofactors: [2Fe-2S] cluster, Mg(2+)
  Evidence for the pathway: by sequence model
